Regulon: ManR regulon
Organism: Streptomyces griseus subsp. griseus NBRC 13350
Source: RegPrecise 3
Regulator type: Transcription factor
Regulation mode: repressor
Size: 3 genes in 3 operons
Method: comparative genomics reconstruction; positions are relative to the first gene's start codon
Biological process: Mannosides utilization; Mannose utilization
Effector: Mannose
Regulator family: LacI
Regulator locus tag: SGR_6529
Regulog: ManR - Streptomycetaceae

Regulated operons:
- manR. Site: TGTTGACAACGTTGTCCAGG at -133 (score 6.4). Genes: manR (SGR_6529): Predicted mannoside utilization transcriptional regulator, LacI family.
- manK. Site: CCTGGACAACGTTGTCAACA at -93 (score 6.4). Genes: manK (SGR_6530): Predicted mannokinase, ROK family.
- manA. Site: CTATGACAACGTTGTCCAGG at -47 (score 6.2). Genes: manA (SGR_1503): Alpha-1,2-mannosidase.
